MNXR174196: receptor serine/threonine protein kinase

Reaction: Phosphorylated-receptor-proteins + ADP = Receptor-proteins + ATP
Not balanced or not checked.
EC numbers: 2.7.11.30 (receptor protein serine/threonine kinase)

The same reaction in each source database:
- ModelSEED rxn17691 (receptor serine/threonine protein kinase; 2.7.11.30-RXN.c; ATP:[receptor-protein] phosphotransferase; STK13; TGF-beta kinase; activin receptor kinase; receptor protein serine/threonine kinase; receptor type I serine/threonine protein kinase; receptor type II serine/threonine protein kinase): ATP + Receptor-proteins = ADP + Phosphorylated-receptor-proteins
- ModelSEED rxn37944 (2.7.11.30-RXN.e; ATP:[receptor-protein] phosphotransferase; STK13; TGF-beta kinase; activin receptor kinase; receptor protein serine/threonine kinase; receptor serine/threonine protein kinase; receptor type I serine/threonine protein kinase; receptor type II serine/threonine protein kinase): ATP + Receptor-proteins = ADP + Phosphorylated-receptor-proteins
